Pathway figure: Photic regulation of the mTOR signaling pathway in the suprachiasmatic circadian clock
Paper: Photic regulation of the mTOR signaling pathway in the suprachiasmatic circadian clock. Ruifeng Cao, et al. Mol Cell Neurosci. ;38(3):312-324. PMC2590753, Figure 7
Automatic matches of the figure's words to Homo sapiens gene names (unchecked): MAPK3, ATF2, MAPK1, MAPK14, RPS6KB1, CREB3L1, CREB1, MTOR, CREB3, CREB3L2, MAPK11, CREB5, MAPK9, MAPK12, CREB3L3, EIF4EBP1, EIF4E, MAPK8, CREB3L4, RPTOR, CREM, RPS6KB2, ATF1, MAPK10, ADCYAP1R1, MAPK13

Caption: Photic input from the retina induces the release of glutamate and PACAP from RHT terminals. Transmitter binding to postsynaptic receptors on SCN neurons evokes a series of intracellular signal transduction events, including MAPK pathway activation. One downstream target of the MAPK cascade is CREB, which, when phosphorylated on Ser-133, drives clock gene transcription. Light-induced activation of the MAPK cascade also stimulates mTORC1, which in turn targets the translation regulators p70 S6K and 4E-BP1. Activated p70 S6K stimulates S6 phosphorylation, whereas 4E-BP1 phosphorylation has been shown to lead to its dissociation from eIF4E, thereby allowing cap-dependent mRNA translation to occur. U0126 is a specific MEK 1/2 inhibitor and rapamycin inhibits mTORC1.
